Mbd5 (MGI:MGI:2138934)
Organism: Mus musculus
Type: Gene Ontology causal activity model

Annotated activities:
- Mbd5 acts causally upstream of or within regulation of multicellular organism growth [PMID 23077600]
- Mbd5 acts causally upstream of or within positive regulation of growth hormone receptor signaling pathway [PMID 23077600]
- Mbd5 acts causally upstream of or within glucose homeostasis [PMID 23077600]